SLC26A4 (solute carrier family 26 member 4)
Homo sapiens, PhosphoSitePlus regulatory sites

Protein type: Membrane protein, integral; Membrane protein, multi-pass; Transporter; Transporter, SLC family
UniProt: O43511

Modified sites with a known effect (1):
- T717 phosphorylation: DDNIRKDtFFLTVHD | domain STAS | function: intracellular localization | PMID 22109890
